A biochemical reaction

## Equation
Wax ester + H2O <=> Long-chain alcohol + Long-chain carboxylate

## Compounds
* H2O (C00001, H2O)
* Long-chain alcohol (C00339, CH3OR)
* Long-chain carboxylate (C00347, C3H5O2R)
* Wax ester (C01629)

## Pathways
* Cutin, suberine and wax biosynthesis (map00073)

Name of this reaction: Wax-ester acylhydrolase
KEGG reaction R02042

## Enzymes
* wax-ester hydrolase (EC 3.1.1.50)

## Cross-references
* RHEA: 13580
